Possible Homo sapiens genes, matched automatically to the figure's text: TLR9, CD8A, CD8B, MYD88

Caption: Model of innate immune pathways involved in AAV-mediated gene transfer. a The TLR9-MyD88 pathway, which senses the AAV genome, is involved in CD8+ T-cell responses. It may also be involved in suppressing anti-capsid IgG1 antibody responses when MyD88 signaling is intact. b Through an unknown pathway, B cell-intrinsic MyD88 regulates the production of capsid-specific Th1-associated IgG2c antibodies. c An unidentified mechanism leads to the production of MyD88-independent anti-capsid IgG1.
Paper: Unique Roles of TLR9- and MyD88-Dependent and -Independent Pathways in Adaptive Immune Responses to AAV-Mediated Gene Transfer. Geoffrey L. Rogers, et al. J Innate Immun. ;7(3):302-314. PMC4417066, F8
Pathway figure: Model of innate immune pathways involved in AAV-mediated gene transfer
